Relations of Homo sapiens CYP2R1 in Comparative Toxicogenomics Database, through Pathway Commons
Gene-to-gene relations here were derived automatically, often by joining two papers through a shared chemical. They need not mean that one gene acts on the other.

CYP2R1 is affected by (+)-catechin [PMID 24763279]; CGP 52608 [PMID 28238834]; Copper [PMID 24690739]; Enterolactone [PMID 19167446]; Lactic Acid [PMID 30851411]; N-methyl-4-phenylpyridinium [PMID 24810058]; Resveratrol [PMID 23557933]; Zinc deficiency [PMID 22171008]; aflatoxin B1 [PMID 21641981]; all-trans-retinoic acid [PMID 33167477]; amiodarone [PMID 19774075]; aristolochic acid A [PMID 33212167]; arsenite(3-) [PMID 23974009]; coumestrol [PMID 19167446]; cyclosporin A [PMID 20106945, 27989131]; disulfiram [PMID 24690739]; gold molecular entity [PMID 34973136]; menadione [PMID 20044591]; obeticholic acid [PMID 27939613]; perfluorooctanoic acid [PMID 36326898]; potassium chromate [PMID 22714537]; silicon dioxide [PMID 25351596]; tebuconazole [PMID 30458266]; temozolomide [PMID 31758290]; trichostatin A [PMID 24935251].
CYP2R1 is affected by tris(2-butoxyethyl) phosphate [PMID 29024780]; urethane [PMID 28818685]; valproic acid [PMID 17292431, 19101580, 24935251, 25979313, 28001369, 29154799].
CYP2R1 is in a complex with RORA.